MNXR96499: Cadmium (Cd+2) transport via diffusion (extracellular to periplasm)

Reaction: Cd(2+) (MNXM733186) [side 1] = Cd(2+) (MNXM733186) [side 2]
Mass and charge balanced. Transport between compartments.
Compounds:
- Cd(2+) (MNXM733186; chebi:48775), Cd, charge 2, SMILES [Cd+2]

The same reaction in each source database:
- BiGG CD2tex (Cadmium (Cd+2) transport via diffusion (extracellular to periplasm)): Cadmium [periplasm] = Cadmium [extracellular]
- BiGG CD2tpp (Cadmium (+2) transport in via permease (no H+)): Cadmium [cytosol] = Cadmium [periplasm]
- BiGG EX_cd2_e (Cadmium exchange): Cadmium [model boundary] = Cadmium [extracellular]
- MetaCyc RXN0-10: Cd2+ [outside] => Cd2+ [inside]
- Rhea 28707: Cd(2+)(in) = Cd(2+)(out)
- SABIO-RK 13041: Cd2+ [inside] <=> Cd2+ [outside]
- ModelSEED rxn08197 (cadmium (Cd+2) transport via diffusion (extracellular to periplasm); CD2tex; RXN0-10.cp; cadmium (+2) transport in via permease (no H+); cadmium (Cd+2) transport via diffusion): Cd2+ [inside] = Cd2+ [outside]
- ModelSEED rxn08198 (RXN0-10.cp; cadmium (+2) transport in via permease (no H+); cadmium (Cd+2) transport via diffusion): Cd2+ [outside] = Cd2+ [inside]
- ModelSEED rxn29670 (TRANS-RXNAVI-26549.ce.brachyexp.CD+2_CD+2; RXN0-10.cp; cadmium (+2) transport in via permease (no H+); cadmium (Cd+2) transport via diffusion): Cd2+ [outside] = Cd2+ [inside]
- VMH CD2tex: Cadmium [extracellular] => Cadmium [periplasm]
